Regulated entity: TRIM45
Type: protein
Organism: Homo sapiens
Identifier: Q9H8W5
Protein name: E3 ubiquitin-protein ligase TRIM45

Curated causal relations that act on it:
1. Ub:E2 (complex: E2 conjugating enzyme, Ubiquitin) up-regulates the activity of TRIM45 by ubiquitination.
  Evidence (PMID 34199813; Homo sapiens): The ubiquitination process is mediated sequentially by three classes of enzymes consisting of a Ub-activating enzyme E1, a Ub-conjugating enzyme E2, and a Ub ligase E3. Ub is first activated by E1 in an adenosine 5′-triphosphate (ATP)-dependent manner t